Organism: Shewanella amazonensis (strain ATCC BAA-1098 / SB2B)

Sub-pathway: L-arginine from L-ornithine and carbamoyl phosphate
Step 2 of 3: Argininosuccinate synthase, gene argG (Sama_0259), UniProt A1S264, EC 6.3.4.5
  L-citrulline + L-aspartate + ATP = 2-(N(omega)-L-arginino)succinate + AMP + diphosphate + H(+) [RHEA:10932]
  Location: Cytoplasm
  Evidence for the pathway: by sequence model
Step 3 of 3: Argininosuccinate lyase, gene argH (Sama_0260), UniProt A1S265, EC 4.3.2.1
  2-(N(omega)-L-arginino)succinate = fumarate + L-arginine [RHEA:24020]
  Location: Cytoplasm
  Evidence for the pathway: by sequence model

Sub-pathway: N(2)-acetyl-L-ornithine from L-glutamate
Step 2 of 4: Acetylglutamate kinase, gene argB (Sama_0257), UniProt A1S262, EC 2.7.2.8
  N-acetyl-L-glutamate + ATP = N-acetyl-L-glutamyl 5-phosphate + ADP [RHEA:14629]
  Location: Cytoplasm
  Evidence for the pathway: by sequence model

Pathway: L-arginine biosynthesis (amino-acid biosynthesis) in Shewanella amazonensis (strain ATCC BAA-1098 / SB2B).
